One subsystem of OptFlux repository model iAbaylyiV4, a genome-scale metabolic model of Acinetobacter baylyi ADP1: 1 reaction and 1 gene.
The model file names no subsystems; reactions are grouped by the subsystem or pathway that their identifiers have in BiGG, VMH, KEGG or MetaCyc, so a group may be only a fragment of its pathway.

reaction | equation | compartment | EC | gene rule | PMID
2-methylcitrate dehydratase | 2-methylcitrate ⇌ 2-methyl-cis-aconitate + h2o | cytosol | - | acnD [ACIAD2755] | -

Subsystem: 2-methylcitrate cycle I